DES (desmin)
Signalling relations curated in SPIKE. Organism: Homo sapiens.

Upstream: AURKB activates (+) DES by phosphorylation [Marumoto 2005, PMID 15630414]
Interacts with: SAP18 (Y2H) [PMID 17145710]; SMURF2 (Y2H) [PMID 18157088]; PLEKHA5 (Y2H) [PMID 20936779]; TRIM63 (Y2H) [PMID 18157088]